Stabilization of p53 (SBML model, repository albert-canfield/GenomeOS)

Organism: Homo sapiens
Publication: PMID 11331603, PMID 10673500, PMID 10673501, PMID 10710310
Annotated as: Reactome R-HSA-69541

Later studies pin-pointed that a single serine (Ser-15) was phosphorylated by ATM and phosphorylation of Ser-15 was rapidly-induced in IR-treated cells and this response was ATM-dependent (Canman et al, 1998; Banin et al, 1998 and Khanna et al, 1998). ATM also regulates the phosphorylation of p53 at other sites, especially Ser-20, by activating other serine/threonine kinases in response to IR (Chehab et al, 2000; Shieh et al, 2000; Hirao et al 2000). Phosphorylation of p53 at Ser-20 interferes with p53-MDM2 interaction. MDM2 is transcriptionally activated by p53 and is a negative regulator of p53 that targets it for degradation (Haupt et al, 1997; Kubbutat et al, 1997). In addition modification of MDM2 by ATM also affects p53 stabilization (Maya et al, 2001).

Compartments: nucleoplasm GO:0005654; cytosol GO:0005829; nuclear envelope GO:0005635

Species
- p-S387-RFWD2 [nucleoplasm]: symbol species_349450; UniProt Q8NHY2 COP1; Reactome R-HSA-349450; Reactome R-MMU-349450; Reactome R-RNO-349450; Reactome R-CFA-349450; Reactome R-BTA-349450; Reactome R-SSC-349450; Reactome R-DRE-349450. Derived from a Reactome EntityWithAccessionedSequence. This is a protein
- p-S15,S20-TP53 Tetramer [nucleoplasm]: symbol species_3222171; Reactome R-HSA-3222171; UniProt P04637 TP53; Reactome R-MMU-3222171; Reactome R-RNO-3222171; Reactome R-CFA-3222171; Reactome R-BTA-3222171; Reactome R-SSC-3222171; Reactome R-DRE-3222171. Derived from a Reactome Complex. Here is Reactomes nested structure for this complex: (4xP04637). Reactome uses a nested structure for complexes, which cannot be fully represented in SBML Level 3 Version 1 core
- TP53 Tetramer [nucleoplasm]: symbol species_3209194; Reactome R-HSA-3209194; UniProt P04637 TP53; Reactome R-MMU-3209194; Reactome R-RNO-3209194; Reactome R-CFA-3209194; Reactome R-BTA-3209194; Reactome R-SSC-3209194; Reactome R-DRE-3209194. Derived from a Reactome Complex. Here is Reactomes nested structure for this complex: (4xP04637). Reactome uses a nested structure for complexes, which cannot be fully represented in SBML Level 3 Version 1 core
- p-S166,S188-MDM2 dimer, p-S166,S188-MDM2:MDM4 [nucleoplasm]: symbol species_6804745; Reactome R-HSA-6804745; UniProt Q00987 MDM2; UniProt O15151 MDM4; Reactome R-MMU-6804745; Reactome R-RNO-6804745; Reactome R-CFA-6804745; Reactome R-BTA-6804933; Reactome R-SSC-6804933. Derived from a Reactome DefinedSet. This is a list of alternative entities, any of which can perform the given function
- ADP [nucleoplasm]: symbol species_113582; Reactome R-ALL-113582. Derived from a Reactome SimpleEntity. This is a small compound
- PolyUb,p-S166,S188-MDM2:PolyUb,p-S342,S367,S403-MDM4 [nucleoplasm]: symbol species_6804937; Reactome R-HSA-6804937; UniProt Q00987 MDM2; UniProt O15151 MDM4; Reactome R-MMU-6804937; Reactome R-RNO-6804937; Reactome R-CFA-6804937; Reactome R-DRE-6804937; Reactome R-GGA-6804937. Derived from a Reactome Complex. Here is Reactomes nested structure for this complex: (Q00987, O15151). Reactome uses a nested structure for complexes, which cannot be fully represented in SBML Level 3 Version 1 core
- p-S166,S188-MDM2 dimer, p-S166,S188-MDM2,MDM4:TP53 [nucleoplasm]: symbol species_6804885; Reactome R-HSA-6804885; UniProt P04637 TP53; UniProt Q00987 MDM2; UniProt O15151 MDM4; Reactome R-MMU-6804885; Reactome R-RNO-6804885; Reactome R-CFA-6804885; Reactome R-DRE-6804885. Derived from a Reactome Complex. Here is Reactomes nested structure for this complex: (4xP04637, 3xQ00987, O15151). Reactome uses a nested structure for complexes, which cannot be fully represented in SBML Level 3 Version 1 core
- p-S166,S188-MDM2:MDM4 [nucleoplasm]: symbol species_6804932; Reactome R-HSA-6804932; UniProt Q00987 MDM2; UniProt O15151 MDM4; Reactome R-MMU-6804932; Reactome R-RNO-6804932; Reactome R-CFA-6804932; Reactome R-DRE-6804932; Reactome R-GGA-6804932. Derived from a Reactome Complex. Here is Reactomes nested structure for this complex: (Q00987, O15151). Reactome uses a nested structure for complexes, which cannot be fully represented in SBML Level 3 Version 1 core
- PolyUb-TP53 Tetramer [nucleoplasm]: symbol species_3209186; Reactome R-HSA-3209186; UniProt P04637 TP53; Reactome R-MMU-3209186; Reactome R-RNO-3209186; Reactome R-CFA-3209186; Reactome R-BTA-3209186; Reactome R-SSC-3209186; Reactome R-DRE-3209186. Derived from a Reactome Complex. Here is Reactomes nested structure for this complex: (4xP04637). Reactome uses a nested structure for complexes, which cannot be fully represented in SBML Level 3 Version 1 core
- p-S166,S188-MDM2:p-S403-MDM4 [nucleoplasm]: symbol species_6804939; Reactome R-HSA-6804939; UniProt Q00987 MDM2; UniProt O15151 MDM4; Reactome R-MMU-6804939; Reactome R-RNO-6804939; Reactome R-CFA-6804939; Reactome R-DRE-6804939; Reactome R-GGA-6804939. Derived from a Reactome Complex. Here is Reactomes nested structure for this complex: (Q00987, O15151). Reactome uses a nested structure for complexes, which cannot be fully represented in SBML Level 3 Version 1 core
- p-S1981,Ac-K3016-ATM [nucleoplasm]: symbol species_5693527; UniProt Q13315 ATM; Reactome R-HSA-5693527; Reactome R-MMU-5693527; Reactome R-RNO-5693527; Reactome R-CFA-5693527; Reactome R-BTA-5693527; Reactome R-SSC-5693527; Reactome R-DRE-5693527. Derived from a Reactome EntityWithAccessionedSequence. This is a protein
- PHF20 [nucleoplasm]: symbol species_3222239; UniProt Q9BVI0 PHF20; Reactome R-HSA-3222239; Reactome R-MMU-3222239; Reactome R-RNO-3222239; Reactome R-CFA-3222239; Reactome R-BTA-3222239; Reactome R-SSC-3222239; Reactome R-DRE-3222239. Derived from a Reactome EntityWithAccessionedSequence. This is a protein
- ubiquitinated phospho-COP1(ser-387) [cytosol]: symbol species_349433; Reactome R-HSA-349433; UniProt Q8NHY2 COP1; UniProt P0CG48 UBC; UniProt P0CG47 UBB; UniProt P62979 RPS27A; UniProt P62987 UBA52; Reactome R-MMU-349433; Reactome R-RNO-349433. Derived from a Reactome Complex. Here is Reactomes nested structure for this complex: (Q8NHY2, 36xP0CG48, 12xP0CG47, 4xP62979, 4xP62987). Reactome uses a nested structure for complexes, which cannot be fully represented in SBML Level 3 Version 1 core
- p-S166,S188-MDM2:p-S346,S367,S403-MDM4 [nucleoplasm]: symbol species_6804936; Reactome R-HSA-6804936; UniProt Q00987 MDM2; UniProt O15151 MDM4; Reactome R-MMU-6804936; Reactome R-RNO-6804936; Reactome R-CFA-6804936; Reactome R-DRE-6804936; Reactome R-GGA-6804936. Derived from a Reactome Complex. Here is Reactomes nested structure for this complex: (Q00987, O15151). Reactome uses a nested structure for complexes, which cannot be fully represented in SBML Level 3 Version 1 core
- p14ARF:p-S166,S188-MDM2 dimer,p-S166,S188-MDM2:MDM4 [nucleoplasm]: symbol species_6804995; Reactome R-HSA-6804995; UniProt Q8N726 CDKN2A; UniProt Q00987 MDM2; UniProt O15151 MDM4. Derived from a Reactome Complex. Here is Reactomes nested structure for this complex: (Q8N726, 3xQ00987, O15151). Reactome uses a nested structure for complexes, which cannot be fully represented in SBML Level 3 Version 1 core
- p-S166,S188-MDM2,MDM4 [nucleoplasm]: symbol species_6804750; Reactome R-HSA-6804750; UniProt Q00987 MDM2; UniProt O15151 MDM4; Reactome R-MMU-6804750; Reactome R-RNO-6804750; Reactome R-CFA-6804750; Reactome R-BTA-6793669; Reactome R-SSC-6793669. Derived from a Reactome DefinedSet. This is a list of alternative entities, any of which can perform the given function
- p-S387-RFWD2:p-S15-TP53 [nucleoplasm]: symbol species_349420; Reactome R-HSA-349420; UniProt Q8NHY2 COP1; UniProt P04637 TP53; Reactome R-MMU-349420; Reactome R-RNO-349420; Reactome R-CFA-349420; Reactome R-BTA-349420; Reactome R-SSC-349420. Derived from a Reactome Complex. Here is Reactomes nested structure for this complex: (Q8NHY2, 4xP04637). Reactome uses a nested structure for complexes, which cannot be fully represented in SBML Level 3 Version 1 core
- RFWD2 [nucleoplasm]: symbol species_349454; UniProt Q8NHY2 COP1; Reactome R-HSA-349454; Reactome R-MMU-349454; Reactome R-RNO-349454; Reactome R-CFA-349454; Reactome R-BTA-349454; Reactome R-SSC-349454; Reactome R-DRE-349454. Derived from a Reactome EntityWithAccessionedSequence. This is a protein
- p-5S,T-MDM2 [nucleoplasm]: symbol species_6804954; UniProt Q00987 MDM2; Reactome R-HSA-6804954; Reactome R-MMU-6804954; Reactome R-RNO-6804954; Reactome R-CFA-6804954; Reactome R-BTA-6804954; Reactome R-SSC-6804954; Reactome R-DRE-6804954. Derived from a Reactome EntityWithAccessionedSequence. This is a protein
- Ub [cytosol]: symbol species_113595; Reactome R-HSA-113595; UniProt P0CG48 UBC; UniProt P0CG47 UBB; UniProt P62979 RPS27A; UniProt P62987 UBA52; Reactome R-MMU-113595; Reactome R-RNO-113595; Reactome R-CFA-113595. Derived from a Reactome DefinedSet. This is a list of alternative entities, any of which can perform the given function
- p-S15-TP53 Tetramer [nucleoplasm]: symbol species_349474; Reactome R-HSA-349474; UniProt P04637 TP53; Reactome R-MMU-349474; Reactome R-RNO-349474; Reactome R-CFA-349474; Reactome R-BTA-349474; Reactome R-SSC-349474; Reactome R-DRE-349474. Derived from a Reactome Complex. Here is Reactomes nested structure for this complex: (4xP04637). Reactome uses a nested structure for complexes, which cannot be fully represented in SBML Level 3 Version 1 core
- p-S166,S188-MDM2 [nucleoplasm]: symbol species_6793669; UniProt Q00987 MDM2; Reactome R-HSA-6793669; Reactome R-MMU-6793669; Reactome R-RNO-6793669; Reactome R-CFA-6793669; Reactome R-BTA-6793669; Reactome R-SSC-6793669; Reactome R-DRE-6793669. Derived from a Reactome EntityWithAccessionedSequence. This is a protein
- PolyUb-TP53 Tetramer [cytosol]: symbol species_8856287; Reactome R-HSA-8856287; UniProt P04637 TP53; Reactome R-MMU-8856287; Reactome R-RNO-8856287; Reactome R-CFA-8856287; Reactome R-BTA-8856287; Reactome R-SSC-8856287; Reactome R-DRE-8856287. Derived from a Reactome Complex. Here is Reactomes nested structure for this complex: (4xP04637). Reactome uses a nested structure for complexes, which cannot be fully represented in SBML Level 3 Version 1 core
- ATP [nucleoplasm]: symbol species_29358; Reactome R-ALL-29358. Derived from a Reactome SimpleEntity. This is a small compound
- Ub [nucleoplasm]: symbol species_68524; Reactome R-HSA-68524; UniProt P0CG48 UBC; UniProt P0CG47 UBB; UniProt P62979 RPS27A; UniProt P62987 UBA52; Reactome R-MMU-68524; Reactome R-RNO-68524; Reactome R-CFA-68524. Derived from a Reactome DefinedSet. This is a list of alternative entities, any of which can perform the given function
- p-S387-RFWD2 [cytosol]: symbol species_349439; UniProt Q8NHY2 COP1; Reactome R-HSA-349439; Reactome R-MMU-349439; Reactome R-RNO-349439; Reactome R-CFA-349439; Reactome R-BTA-349439; Reactome R-SSC-349439; Reactome R-DRE-349439. Derived from a Reactome EntityWithAccessionedSequence. This is a protein
- p-S,3T-CHEK2 [nucleoplasm]: symbol species_5683784; UniProt O96017 CHEK2; Reactome R-HSA-5683784; Reactome R-MMU-5683784; Reactome R-RNO-5683784; Reactome R-CFA-5683784; Reactome R-BTA-5683784; Reactome R-SSC-5683784; Reactome R-XTR-5683784. Derived from a Reactome EntityWithAccessionedSequence. This is a protein
- 26S proteasome [cytosol]: symbol species_68819; Reactome R-HSA-68819; UniProt Q99436 PSMB7; UniProt P17980 PSMC3; UniProt P25788 PSMA3; UniProt P28074 PSMB5; UniProt P62191 PSMC1; UniProt P28066 PSMA5; UniProt Q99460 PSMD1. Derived from a Reactome Complex. Here is Reactomes nested structure for this complex: (2xQ99436, P17980, 2xP25788, 2xP28074, P62191, 2xP28066, Q99460, 2xP60900, O00487, 2xP28070, 2xP49720, 2xO14818, 2xP20618, 2xP28072, P48556, Q9UNM6, P62195, 2xP25786, 2xP25789, P60896, Q15008, P62333, 2xP49721, P51665, O00232, P35998, O00231, Q16186, O43242, 2xP25787, Q13200, P43686). Reactome uses a nested structure for complexes, which cannot be fully represented in SBML Level 3 Version 1 core

Reactions
1. MDM2 binds TP53: p-S166,S188-MDM2 dimer, p-S166,S188-MDM2:MDM4 [nucleoplasm] + TP53 Tetramer [nucleoplasm] => p-S166,S188-MDM2 dimer, p-S166,S188-MDM2,MDM4:TP53 [nucleoplasm]
   inhibitor: PHF20 [nucleoplasm]
   Reactome R-HSA-5633460, PMID 1535557, PMID 1614537, PMID 8479525, PMID 7686617, PMID 21986495, PMID 14507994
   The N-terminal portion of MDM2 binds the N-terminal transactivation domain of TP53 (p53) and inhibits transcriptional transactivation by TP53 (Momand et al. 1992, Oliner et al. 1992, Oliner et al. 1993, Chen et al. 1993).
2. CHEK2 phosphorylates TP53: p-S15-TP53 Tetramer [nucleoplasm] + 4 ATP [nucleoplasm] => p-S15,S20-TP53 Tetramer [nucleoplasm] + 4 ADP [nucleoplasm]
   catalyst: p-S,3T-CHEK2 [nucleoplasm]
   Reactome R-HSA-69685, GO:0004674, EC 2.7.11.1, EC 2.7.11.28, EC 2.7.11.29, EC 2.7.11.3, EC 2.7.11.9, PMID 10570149, PMID 10710310, PMID 10673501, PMID 10673500
   CHEK2 (Chk2) phosphorylates TP53 (p53) at serine residue S20 (Hirao et al. 2000, Shieh et al. 2000, Chehab et al. 2000). Phosphorylation of TP53 at serine residue S20 is necessary for DNA damage-induced TP53 stabilization as it compromises the interaction of TP53 with the ubiquitin ligase MDM2 (Chehab et al. 1999, Chehab et al. 2000). S20 phosphorylation is also required for the induction of TP53-dependent transcripts in response to DNA damage (Hirao et al. 2000).
3. Proteasome mediated degradation of COP1: ubiquitinated phospho-COP1(ser-387) [cytosol] => 4 Ub [cytosol]
   catalyst: 26S proteasome [cytosol]
   Reactome R-HSA-264458, GO:0004175, PMID 16931761
   Autoubiquitinated COP1 is degraded by the proteasome. The number of ubiquitin molecules shown in this reaction is arbitrarily set at 4. (Dornan et al., 2006).
4. Phosphorylation of MDM4 by CHEK2: p-S166,S188-MDM2:p-S403-MDM4 [nucleoplasm] + 2 ATP [nucleoplasm] => p-S166,S188-MDM2:p-S346,S367,S403-MDM4 [nucleoplasm] + 2 ADP [nucleoplasm]
   catalyst: p-S,3T-CHEK2 [nucleoplasm]
   Reactome R-HSA-349426, GO:0004674, EC 2.7.11.1, EC 2.7.11.28, EC 2.7.11.29, EC 2.7.11.3, EC 2.7.11.9, PMID 16163388
   CHEK2 (Chk2) kinase is required for phosphorylation of MDM4 at serine residues S342 and S367 in vivo. CHEK2-mediated phosphorylation stimulates MDM4 ubiquitination by MDM2 and subsequent degradation (Chen et al. 2005).
5. Autoubiquitination of phospho-COP1(Ser-387 ): 4 Ub [cytosol] + p-S387-RFWD2 [cytosol] => ubiquitinated phospho-COP1(ser-387) [cytosol]
   catalyst: p-S387-RFWD2 [cytosol]
   Reactome R-HSA-264444, GO:0004842, EC 6.3.2.19, PMID 16931761
   ATM phosphorylation promotes autoubiquitination of COP1 in vitro (Dornan et al., 2006). The number of ubiquitin molecules shown in this reaction is set arbitrarily at 4.
6. MDM2 forms homo- or heterodimers: 2 p-S166,S188-MDM2 [nucleoplasm] + p-S166,S188-MDM2,MDM4 [nucleoplasm] => p-S166,S188-MDM2 dimer, p-S166,S188-MDM2:MDM4 [nucleoplasm]
   inhibitor: p-S1981,Ac-K3016-ATM [nucleoplasm]
   Reactome R-HSA-6804741, PMID 21986495, PMID 21730132, PMID 21730163, PMID 10608892
   To efficiently function as an E3 ubiquitin ligase, MDM2 has to form dimers or higher order oligomers. MDM2 can homodimerize (Cheng et al. 2011) or heterodimerize with MDM4 (MDMX) (Sharp et al. 1999, Huang et al. 2011, Pant et al. 2011). Dimerization involves the RING domain of MDM2 and/or MDM4. Heterodimers of MDM2 and MDM4 may be particularly important during embryonic development (Pant et al. 2011).
7. Dissociation of the COP1-p53 complex: p-S387-RFWD2:p-S15-TP53 [nucleoplasm] => p-S387-RFWD2 [nucleoplasm] + p-S15-TP53 Tetramer [nucleoplasm]
   Reactome R-HSA-264435, PMID 16931761
   ATM-dependent phosphorylation of COP1 on Ser(387) results in disruption of the COP1-p53 complex (Dornan et al., 2006)
8. MDM2 ubiquitinates phosphorylated MDM4: p-S166,S188-MDM2:p-S346,S367,S403-MDM4 [nucleoplasm] + 6 Ub [nucleoplasm] => PolyUb,p-S166,S188-MDM2:PolyUb,p-S342,S367,S403-MDM4 [nucleoplasm]
   catalyst: p-S166,S188-MDM2:p-S346,S367,S403-MDM4 [nucleoplasm]
   Reactome R-HSA-6804724, GO:0061630, EC 2.3.2.26, EC 2.3.2.27, EC 2.3.2.31, EC 2.3.2.33, EC 2.3.2.36, PMID 16163388, PMID 15788536, PMID 14507994
   Once MDM4 is phosphorylated by ATM and CHEK2 in response to DNA damage, MDM2 ubiquitinates MDM4 and targets it for degradation (Chen et al. 2005, Pereg et al. 2005). The presence of MDM4 stimulates auto-ubiquitination of MDM2 (Linares et al. 2003).
9. ATM phosphorylates TP53 at S15: TP53 Tetramer [nucleoplasm] + 4 ATP [nucleoplasm] => 4 ADP [nucleoplasm] + p-S15-TP53 Tetramer [nucleoplasm]
   catalyst: p-S1981,Ac-K3016-ATM [nucleoplasm]
   Reactome R-HSA-5693609, GO:0004674, EC 2.7.11.1, EC 2.7.11.28, EC 2.7.11.29, EC 2.7.11.3, EC 2.7.11.9, PMID 9733515, PMID 9733514, PMID 9843217
   In response to DNA double strand breaks, serine at position 15 of the TP53 (p53) tumor suppressor protein is rapidly phosphorylated by the ATM kinase. This serves to stabilize the p53 protein. A rise in the levels of the p53 protein induces the expression of p21 cyclin-dependent kinase inhibitor. This prevents the normal progression from G1 to S phase, thus providing a check on replication of damaged DNA (Banin et al. 1998, Canman et al. 1998, Khanna et al. 1998).
10. Phosphorylation of MDM4 by ATM: p-S166,S188-MDM2:MDM4 [nucleoplasm] + ATP [nucleoplasm] => p-S166,S188-MDM2:p-S403-MDM4 [nucleoplasm] + ADP [nucleoplasm]
   catalyst: p-S1981,Ac-K3016-ATM [nucleoplasm]
   Reactome R-HSA-349455, GO:0004674, EC 2.7.11.1, EC 2.7.11.28, EC 2.7.11.29, EC 2.7.11.3, EC 2.7.11.9, PMID 15788536, PMID 16163388
   Human MDM4 (MDMX) is phosphorylated on serine residue S403 by ATM. This site is important for MDM2-mediated ubiquitination of MDM4 after induction of double strand DNA breaks (Pereg et al. 2005, Chen et al. 2005).
11. ATM phosphorylates MDM2: p-S166,S188-MDM2 [nucleoplasm] + 4 ATP [nucleoplasm] => 4 ADP [nucleoplasm] + p-5S,T-MDM2 [nucleoplasm]
   catalyst: p-S1981,Ac-K3016-ATM [nucleoplasm]
   Reactome R-HSA-6804955, GO:0004674, EC 2.7.11.1, EC 2.7.11.28, EC 2.7.11.29, EC 2.7.11.3, EC 2.7.11.9, PMID 21986495, PMID 19816404
   ATM phosphorylates MDM2 on three serine residues (S386, S395, S407) and one threonine residue (T419) in vicinity to the RING domain. ATM-mediated phosphorylation of MDM2 in response to DNA damage (DNA double strand breaks) prevents MDM2 dimerization, binding of TP53 (p53) and MDM2-mediated ubiquitination of TP53 (Cheng et al. 2009, Cheng et al. 2011).
12. Ubiquitinated TP53 translocates to the cytosol: PolyUb-TP53 Tetramer [nucleoplasm] => PolyUb-TP53 Tetramer [cytosol]
   Reactome R-HSA-6793685, PMID 10980695, PMID 10980696
   Upon MDM2-mediated ubiquitination, TP53 is exported from the nucleus to the cytosol. TP53 nuclear export requires the nuclear export sequence (NES) of TP53, but not the NES of MDM2 (Boyd et al. 2000. Geyer et al. 2000).
13. Translocation of COP1 from the nucleus to the cytoplasm: p-S387-RFWD2 [nucleoplasm] => p-S387-RFWD2 [cytosol]
   Reactome R-HSA-264418, PMID 16931761
   Ionizing radiation results in an ATM-dependent movement of COP1 from the nucleus to the cytoplasm (Dornan et al., 2006).
14. Phosphorylation of COP1 at Ser-387  by ATM: ATP [nucleoplasm] + RFWD2 [nucleoplasm] => p-S387-RFWD2 [nucleoplasm] + ADP [nucleoplasm]
   catalyst: p-S1981,Ac-K3016-ATM [nucleoplasm]
   Reactome R-HSA-349444, GO:0004674, EC 2.7.11.1, EC 2.7.11.28, EC 2.7.11.29, EC 2.7.11.3, EC 2.7.11.9, PMID 16931761
   ATM phosphorylates COP1 on Ser387 in response to DNA damage (Dornan et al., 2006).
15. MDM2 ubiquitinates TP53: p-S166,S188-MDM2 dimer, p-S166,S188-MDM2,MDM4:TP53 [nucleoplasm] + 12 Ub [nucleoplasm] => PolyUb-TP53 Tetramer [nucleoplasm] + p-S166,S188-MDM2 dimer, p-S166,S188-MDM2:MDM4 [nucleoplasm]
   catalyst: p-S166,S188-MDM2 dimer, p-S166,S188-MDM2,MDM4:TP53 [nucleoplasm]
   inhibitor: p14ARF:p-S166,S188-MDM2 dimer,p-S166,S188-MDM2:MDM4 [nucleoplasm]
   Reactome R-HSA-6804879, GO:0061630, EC 2.3.2.26, EC 2.3.2.27, EC 2.3.2.31, EC 2.3.2.33, EC 2.3.2.36, PMID 9824166, PMID 10347217, PMID 10722742, PMID 8319905, PMID 21986495, PMID 14507994
   MDM2 is an ubiquitin ligase whose expression is positively regulated by TP53 (p53) (Wu et al. 1993). MDM2 binds TP53 tetramer (Maki 1999) and promotes its ubiquitination and subsequent degradation (Fuchs et al. 1998). Formation of MDM2 homodimers (Cheng et al. 2011) or heterodimers with MDM4 (MDMX) is needed for efficient ubiquitination of TP53 (Linares et al. 2003). While MDM2-TP53 binding occurs at the amino-terminus of TP53, MDM2 ubiquitinates TP53 lysine residues at the carboxy-terminus. Acetylation of those lysines can inhibit MDM2-dependent ubiquitination (Li et al. 2002).